Organism: Geobacter lovleyi SZ
Source: RegPrecise 3
Regulator type: Transcription factor
Regulation mode: repressor
Size: 3 genes in 1 operons
Method: comparative genomics reconstruction; positions are relative to the first gene's start codon

Regulated operons:
Operon nikMN-nikQ-nikO
  Site: GTGCTAC-(13)-GTGGCAC at -38 (score 6.4)
  nikMN (Glov_2769): Substrate-specific component NikM of nickel ECF transporter / Additional substrate-specific component NikN of nickel ECF transporter
  nikQ (Glov_2768): Transmembrane component NikQ of energizing module of nickel ECF transporter
  nikO (Glov_2767): ATPase component NikO of energizing module of nickel ECF transporter

Regulon: NikR regulon
Biological process: Nickel homeostasis
Effector: Nickel ion, (Ni2+)
Regulator family: NikR
Regulator locus tag: Glov_2765
Regulog: NikR - Desulfuromonadales
